GRIN3A: pathway-derived functional interactions
Reactome functional interaction network. Organism: Homo sapiens.

GRIN3A acts on [catalysis] RAC1, RHOG, RHOJ, RHOQ.
GRIN3A is acted on by [catalysis] PKN1, PKN2, PKN3, PRKCA, PRKCB, PRKCD, PRKCE, PRKCG, PRKCH, PRKCI, PRKCQ, PRKCZ.
GRIN3A is functionally linked, without direction, to [same complex, shared input] GRIN1, GRIN2A, GRIN2B, HTT.
GRIN3A is functionally linked, without direction, to [same complex] GRIK1, GRIK2, GRIK3, GRIK4, GRIK5, HAP1.